EC 3.2.1.45: glucosylceramidase (BRENDA) (part 7 of 7)
Reaction: a D-glucosyl-N-acylsphingosine + H2O = D-glucose + a ceramide

Stauffert, F.; Serra-Vinardell, J.; Gomez-Grau, M.; Michelakakis, H.; Mavridou, I.; Grinberg, D.; Vilageliu, L.; Casas, J.; Bodlenner, A.; Delgado, A.; Compain, P. Stereodivergent synthesis of right- and left-handed iminoxylitol heterodimers and monomers. Study of their impact on beta-glucocerebrosidase activity (2017), Org. Biomol. Chem., 15, 3681-3705 .
Organisms: Homo sapiens
Protein: GBA1 (P04062)
Natural substrates and products: glucosylceramide + H2O -> beta-D-glucose + ceramide
Inhibitors (-): (1R,2S,3r,4R,5S,6s)-6-(nonylamino)cyclohexane-1,2,3,4,5-pentol; (1R,2S,3r,4R,5S,6s)-6-[[(1-octyl-1H-1,2,3-triazol-4-yl)methyl]amino]cyclohexane-1,2,3,4,5-pentol; (2R,3S,4S,5R)-2-octylpiperidine-3,4,5-triol; (3R,4R,5R)-1-heptyl-5-(hydroxymethyl)piperidine-3,4-diol; (3R,4R,5R)-5-(hydroxymethyl)-1-octylpiperidine-3,4-diol; (3R,4R,5R)-5-(hydroxymethyl)piperidine-3,4-diol; (3R,4R,5S)-1-nonylpiperidine-3,4,5-triol; (3R,4R,5S)-piperidine-3,4,5-triol; (3R,4S,5S)-5-(nonyloxy)piperidine-3,4-diol; (3R,4S,5S)-5-(pentyloxy)piperidine-3,4-diol; (3R,4S,5S)-5-[(1-nonyl-1H-1,2,3-triazol-4-yl)methoxy]piperidine-3,4-diol; (3R,4S,5S)-5-[[1-(10-hydroxydecyl)-1H-1,2,3-triazol-4-yl]methoxy]piperidine-3,4-diol; (3R,4S,5S)-5-[[1-(6-hydroxyhexyl)-1H-1,2,3-triazol-4-yl]methoxy]piperidine-3,4-diol; (3R,4S,5S,3'R,4'S,5'S)-5,5'-[3,6,9,12-tetraoxadocosane-1,22-diylbis[(1H-1,2,3-triazole-1,4-diyl)methyleneoxy]]di(piperidine-3,4-diol); (3S,4R,5R)-5-(nonyloxy)piperidine-3,4-diol; (3S,4R,5R)-5-(pentyloxy)piperidine-3,4-diol; (3S,4R,5R)-5-([1-[6-([5-[4-([[(3S,4S,5R)-4,5-dihydroxypiperidin-3-yl]oxy]methyl)-1H-1,2,3-triazol-1-yl]pentyl]oxy)hexyl]-1H-1,2,3-triazol-4-yl]methoxy)piperidine-3,4-diol; (3S,4R,5R)-5-[(1-nonyl-1H-1,2,3-triazol-4-yl)methoxy]piperidine-3,4-diol; (3S,4R,5R)-5-[(1-[10-[4-([[(3S,4S,5R)-4,5-dihydroxypiperidin-3-yl]oxy]methyl)-1H-1,2,3-triazol-1-yl]decyl]-1H-1,2,3-triazol-4-yl)methoxy]piperidine-3,4-diol; (3S,4R,5R)-5-[(1-[22-[4-([[(3S,4S,5R)-4,5-dihydroxypiperidin-3-yl]oxy]methyl)-1H-1,2,3-triazol-1-yl]-3,6,9,12-tetraoxadocosan-1-yl]-1H-1,2,3-triazol-4-yl)methoxy]piperidine-3,4-diol; (3S,4R,5R)-5-[(1-[6-[4-([[(3S,4S,5R)-4,5-dihydroxypiperidin-3-yl]oxy]methyl)-1H-1,2,3-triazol-1-yl]hexyl]-1H-1,2,3-triazol-4-yl)methoxy]piperidine-3,4-diol; (3S,4R,5R)-5-[[1-(2,5,8,11-tetraoxatridecan-13-yl)-1H-1,2,3-triazol-4-yl]methoxy]piperidine-3,4-diol; (3S,4R,5R)-5-[[1-(2-[2-[2-([6-[4-([[(3S,4S,5R)-4,5-dihydroxypiperidin-3-yl]oxy]methyl)-1H-1,2,3-triazol-1-yl]hexyl]oxy)ethoxy]ethoxy]ethyl)-1H-1,2,3-triazol-4-yl]methoxy]piperidine-3,4-diol; (3S,4R,5R,3'S,4'R,5'R)-5,5'-[3,6,9,12-tetraoxadocosane-1,22-diylbis[(1H-1,2,3-triazole-1,4-diyl)methyleneoxy]]di(piperidine-3,4-diol); (3S,4S,5S)-5-(hydroxymethyl)piperidine-3,4-diol
Ki: 0.0000016 mM for (3R,4S,5S,3'R,4'S,5'S)-5,5'-[3,6,9,12-tetraoxadocosane-1,22-diylbis[(1H-1,2,3-triazole-1,4-diyl)methyleneoxy]]di(piperidine-3,4-diol) (at pH 5.2, temperature not specified in the publication); 0.0000017 mM for (3R,4S,5S)-5-(nonyloxy)piperidine-3,4-diol (at pH 5.2, temperature not specified in the publication); 0.0000021 mM for (3R,4S,5S)-5-[(1-nonyl-1H-1,2,3-triazol-4-yl)methoxy]piperidine-3,4-diol (at pH 5.2, temperature not specified in the publication); 0.0000021 mM for (3R,4S,5S,3'R,4'S,5'S)-5,5'-[3,6,9,12-tetraoxadocosane-1,22-diylbis[(1H-1,2,3-triazole-1,4-diyl)methyleneoxy]]di(piperidine-3,4-diol) (at pH 7.0, temperature not specified in the publication); 0.0000022 mM for (2R,3S,4S,5R)-2-octylpiperidine-3,4,5-triol (pH and temperature not specified in the publication); 0.0000023 mM for (3R,4S,5S)-5-(nonyloxy)piperidine-3,4-diol (at pH 7.0, temperature not specified in the publication); 0.0000067 mM for (3R,4S,5S)-5-[(1-nonyl-1H-1,2,3-triazol-4-yl)methoxy]piperidine-3,4-diol (at pH 7.0, temperature not specified in the publication); 0.0000073 mM for (3S,4R,5R)-5-[(1-[22-[4-([[(3S,4S,5R)-4,5-dihydroxypiperidin-3-yl]oxy]methyl)-1H-1,2,3-triazol-1-yl]-3,6,9,12-tetraoxadocosan-1-yl]-1H-1,2,3-triazol-4-yl)methoxy]piperidine-3,4-diol (at pH 7.0, temperature not specified in the publication); 0.0000082 mM for (3R,4S,5S)-5-[[1-(10-hydroxydecyl)-1H-1,2,3-triazol-4-yl]methoxy]piperidine-3,4-diol (at pH 7.0, temperature not specified in the publication); 0.0000084-0.000025 mM for (3R,4R,5R)-5-(hydroxymethyl)piperidine-3,4-diol (pH and temperature not specified in the publication); 0.0000133 mM for (3R,4S,5S)-5-[[1-(10-hydroxydecyl)-1H-1,2,3-triazol-4-yl]methoxy]piperidine-3,4-diol (at pH 5.2, temperature not specified in the publication); 0.0000199 mM for (3S,4R,5R)-5-[(1-[10-[4-([[(3S,4S,5R)-4,5-dihydroxypiperidin-3-yl]oxy]methyl)-1H-1,2,3-triazol-1-yl]decyl]-1H-1,2,3-triazol-4-yl)methoxy]piperidine-3,4-diol (at pH 5.2, temperature not specified in the publication); 0.0000216 mM for (3S,4R,5R)-5-[(1-[10-[4-([[(3S,4S,5R)-4,5-dihydroxypiperidin-3-yl]oxy]methyl)-1H-1,2,3-triazol-1-yl]decyl]-1H-1,2,3-triazol-4-yl)methoxy]piperidine-3,4-diol (at pH 7.0, temperature not specified in the publication); 0.0000252 mM for (3S,4R,5R)-5-[(1-[22-[4-([[(3S,4S,5R)-4,5-dihydroxypiperidin-3-yl]oxy]methyl)-1H-1,2,3-triazol-1-yl]-3,6,9,12-tetraoxadocosan-1-yl]-1H-1,2,3-triazol-4-yl)methoxy]piperidine-3,4-diol (at pH 5.2, temperature not specified in the publication); 0.0000278 mM for (3S,4R,5R)-5-([1-[6-([5-[4-([[(3S,4S,5R)-4,5-dihydroxypiperidin-3-yl]oxy]methyl)-1H-1,2,3-triazol-1-yl]pentyl]oxy)hexyl]-1H-1,2,3-triazol-4-yl]methoxy)piperidine-3,4-diol (at pH 7.0, temperature not specified in the publication); 0.0000289 mM for (3S,4R,5R)-5-([1-[6-([5-[4-([[(3S,4S,5R)-4,5-dihydroxypiperidin-3-yl]oxy]methyl)-1H-1,2,3-triazol-1-yl]pentyl]oxy)hexyl]-1H-1,2,3-triazol-4-yl]methoxy)piperidine-3,4-diol (at pH 5.2, temperature not specified in the publication); 0.00016 mM for (3R,4S,5S)-5-[[1-(6-hydroxyhexyl)-1H-1,2,3-triazol-4-yl]methoxy]piperidine-3,4-diol (at pH 7.0, temperature not specified in the publication); 0.0001642 mM for (3S,4R,5R)-5-[(1-[6-[4-([[(3S,4S,5R)-4,5-dihydroxypiperidin-3-yl]oxy]methyl)-1H-1,2,3-triazol-1-yl]hexyl]-1H-1,2,3-triazol-4-yl)methoxy]piperidine-3,4-diol (at pH 7.0, temperature not specified in the publication); 0.000225 mM for (3S,4R,5R,3'S,4'R,5'R)-5,5'-[3,6,9,12-tetraoxadocosane-1,22-diylbis[(1H-1,2,3-triazole-1,4-diyl)methyleneoxy]]di(piperidine-3,4-diol) (at pH 5.2, temperature not specified in the publication); 0.00026 mM for (3S,4R,5R)-5-[[1-(2-[2-[2-([6-[4-([[(3S,4S,5R)-4,5-dihydroxypiperidin-3-yl]oxy]methyl)-1H-1,2,3-triazol-1-yl]hexyl]oxy)ethoxy]ethoxy]ethyl)-1H-1,2,3-triazol-4-yl]methoxy]piperidine-3,4-diol (at pH 7.0, temperature not specified in the publication); 0.0003 mM for (1R,2S,3r,4R,5S,6s)-6-(nonylamino)cyclohexane-1,2,3,4,5-pentol (pH and temperature not specified in the publication); 0.00033 mM for (1R,2S,3r,4R,5S,6s)-6-[[(1-octyl-1H-1,2,3-triazol-4-yl)methyl]amino]cyclohexane-1,2,3,4,5-pentol (pH and temperature not specified in the publication)
Ki: 0.000341 mM for (3R,4S,5S)-5-[[1-(6-hydroxyhexyl)-1H-1,2,3-triazol-4-yl]methoxy]piperidine-3,4-diol (at pH 5.2, temperature not specified in the publication); 0.000391 mM for (3S,4R,5R)-5-[[1-(2-[2-[2-([6-[4-([[(3S,4S,5R)-4,5-dihydroxypiperidin-3-yl]oxy]methyl)-1H-1,2,3-triazol-1-yl]hexyl]oxy)ethoxy]ethoxy]ethyl)-1H-1,2,3-triazol-4-yl]methoxy]piperidine-3,4-diol (at pH 5.2, temperature not specified in the publication); 0.0005 mM for (3R,4R,5S)-1-nonylpiperidine-3,4,5-triol (pH and temperature not specified in the publication); 0.0019 mM for (3R,4R,5S)-piperidine-3,4,5-triol (pH and temperature not specified in the publication); 0.0031 mM for (3S,4R,5R)-5-[(1-[6-[4-([[(3S,4S,5R)-4,5-dihydroxypiperidin-3-yl]oxy]methyl)-1H-1,2,3-triazol-1-yl]hexyl]-1H-1,2,3-triazol-4-yl)methoxy]piperidine-3,4-diol (at pH 5.2, temperature not specified in the publication); 0.0057-0.0069 mM for (3S,4S,5S)-5-(hydroxymethyl)piperidine-3,4-diol (pH and temperature not specified in the publication); 0.015 mM for (3S,4R,5R)-5-[(1-nonyl-1H-1,2,3-triazol-4-yl)methoxy]piperidine-3,4-diol (at pH 7.0, temperature not specified in the publication); 0.0423 mM for (3S,4R,5R)-5-(nonyloxy)piperidine-3,4-diol (at pH 7.0, temperature not specified in the publication); 0.059 mM for (3S,4R,5R)-5-[[1-(2,5,8,11-tetraoxatridecan-13-yl)-1H-1,2,3-triazol-4-yl]methoxy]piperidine-3,4-diol (at pH 7.0, temperature not specified in the publication); 0.069 mM for (3S,4R,5R)-5-(nonyloxy)piperidine-3,4-diol (at pH 5.2, temperature not specified in the publication); 0.071 mM for (3S,4R,5R)-5-[(1-nonyl-1H-1,2,3-triazol-4-yl)methoxy]piperidine-3,4-diol (at pH 5.2, temperature not specified in the publication); 0.137 mM for (3S,4R,5R,3'S,4'R,5'R)-5,5'-[3,6,9,12-tetraoxadocosane-1,22-diylbis[(1H-1,2,3-triazole-1,4-diyl)methyleneoxy]]di(piperidine-3,4-diol) (at pH 7.0, temperature not specified in the publication); 0.144 mM for (3S,4R,5R)-5-[[1-(2,5,8,11-tetraoxatridecan-13-yl)-1H-1,2,3-triazol-4-yl]methoxy]piperidine-3,4-diol (at pH 5.2, temperature not specified in the publication)
IC50: 0.0000033 mM for (3R,4S,5S,3'R,4'S,5'S)-5,5'-[3,6,9,12-tetraoxadocosane-1,22-diylbis[(1H-1,2,3-triazole-1,4-diyl)methyleneoxy]]di(piperidine-3,4-diol) (at pH 7.0, temperature not specified in the publication); 0.0000036 mM for (3R,4S,5S,3'R,4'S,5'S)-5,5'-[3,6,9,12-tetraoxadocosane-1,22-diylbis[(1H-1,2,3-triazole-1,4-diyl)methyleneoxy]]di(piperidine-3,4-diol) (at pH 5.2, temperature not specified in the publication); 0.0000043 mM for (3R,4S,5S)-5-[(1-nonyl-1H-1,2,3-triazol-4-yl)methoxy]piperidine-3,4-diol (at pH 7.0, temperature not specified in the publication); 0.0000043 mM for (3R,4S,5S)-5-(nonyloxy)piperidine-3,4-diol (at pH 5.2, temperature not specified in the publication); 0.0000048 mM for (3R,4S,5S)-5-[(1-nonyl-1H-1,2,3-triazol-4-yl)methoxy]piperidine-3,4-diol (at pH 5.2, temperature not specified in the publication); 0.0000057 mM for (3R,4S,5S)-5-(nonyloxy)piperidine-3,4-diol (at pH 7.0, temperature not specified in the publication); 0.000009 mM for (3R,4S,5S)-5-(pentyloxy)piperidine-3,4-diol (pH and temperature not specified in the publication); 0.000017 mM for (3S,4R,5R)-5-[(1-[22-[4-([[(3S,4S,5R)-4,5-dihydroxypiperidin-3-yl]oxy]methyl)-1H-1,2,3-triazol-1-yl]-3,6,9,12-tetraoxadocosan-1-yl]-1H-1,2,3-triazol-4-yl)methoxy]piperidine-3,4-diol (at pH 7.0, temperature not specified in the publication); 0.0000199 mM for (3R,4S,5S)-5-[[1-(10-hydroxydecyl)-1H-1,2,3-triazol-4-yl]methoxy]piperidine-3,4-diol (at pH 7.0, temperature not specified in the publication); 0.0000236 mM for (3S,4R,5R)-5-[(1-[10-[4-([[(3S,4S,5R)-4,5-dihydroxypiperidin-3-yl]oxy]methyl)-1H-1,2,3-triazol-1-yl]decyl]-1H-1,2,3-triazol-4-yl)methoxy]piperidine-3,4-diol (at pH 5.2, temperature not specified in the publication); 0.0000243 mM for (3R,4S,5S)-5-[[1-(10-hydroxydecyl)-1H-1,2,3-triazol-4-yl]methoxy]piperidine-3,4-diol (at pH 5.2, temperature not specified in the publication); 0.0000285 mM for (3S,4R,5R)-5-([1-[6-([5-[4-([[(3S,4S,5R)-4,5-dihydroxypiperidin-3-yl]oxy]methyl)-1H-1,2,3-triazol-1-yl]pentyl]oxy)hexyl]-1H-1,2,3-triazol-4-yl]methoxy)piperidine-3,4-diol (at pH 7.0, temperature not specified in the publication); 0.0000325 mM for (3S,4R,5R)-5-[(1-[10-[4-([[(3S,4S,5R)-4,5-dihydroxypiperidin-3-yl]oxy]methyl)-1H-1,2,3-triazol-1-yl]decyl]-1H-1,2,3-triazol-4-yl)methoxy]piperidine-3,4-diol (at pH 7.0, temperature not specified in the publication); 0.000046 mM for (3S,4R,5R)-5-[(1-[22-[4-([[(3S,4S,5R)-4,5-dihydroxypiperidin-3-yl]oxy]methyl)-1H-1,2,3-triazol-1-yl]-3,6,9,12-tetraoxadocosan-1-yl]-1H-1,2,3-triazol-4-yl)methoxy]piperidine-3,4-diol (at pH 5.2, temperature not specified in the publication); 0.0000571 mM for (3S,4R,5R)-5-([1-[6-([5-[4-([[(3S,4S,5R)-4,5-dihydroxypiperidin-3-yl]oxy]methyl)-1H-1,2,3-triazol-1-yl]pentyl]oxy)hexyl]-1H-1,2,3-triazol-4-yl]methoxy)piperidine-3,4-diol (at pH 5.2, temperature not specified in the publication); 0.000075 mM for (3S,4R,5R)-5-(nonyloxy)piperidine-3,4-diol (at pH 5.2, temperature not specified in the publication); 0.000182 mM for (3R,4S,5S)-5-[[1-(6-hydroxyhexyl)-1H-1,2,3-triazol-4-yl]methoxy]piperidine-3,4-diol (at pH 7.0, temperature not specified in the publication); 0.000223 mM for (3S,4R,5R)-5-[(1-[6-[4-([[(3S,4S,5R)-4,5-dihydroxypiperidin-3-yl]oxy]methyl)-1H-1,2,3-triazol-1-yl]hexyl]-1H-1,2,3-triazol-4-yl)methoxy]piperidine-3,4-diol (at pH 7.0, temperature not specified in the publication); 0.000292 mM for (3R,4S,5S)-5-[[1-(6-hydroxyhexyl)-1H-1,2,3-triazol-4-yl]methoxy]piperidine-3,4-diol (at pH 5.2, temperature not specified in the publication); 0.000362 mM for (3S,4R,5R)-5-[[1-(2-[2-[2-([6-[4-([[(3S,4S,5R)-4,5-dihydroxypiperidin-3-yl]oxy]methyl)-1H-1,2,3-triazol-1-yl]hexyl]oxy)ethoxy]ethoxy]ethyl)-1H-1,2,3-triazol-4-yl]methoxy]piperidine-3,4-diol (at pH 7.0, temperature not specified in the publication); 0.0011 mM for (3S,4R,5R)-5-[[1-(2-[2-[2-([6-[4-([[(3S,4S,5R)-4,5-dihydroxypiperidin-3-yl]oxy]methyl)-1H-1,2,3-triazol-1-yl]hexyl]oxy)ethoxy]ethoxy]ethyl)-1H-1,2,3-triazol-4-yl]methoxy]piperidine-3,4-diol (at pH 5.2, temperature not specified in the publication)
IC50: 0.0016 mM for (3S,4R,5R)-5-(pentyloxy)piperidine-3,4-diol (pH and temperature not specified in the publication); 0.0018 mM for (3S,4R,5R)-5-[(1-[6-[4-([[(3S,4S,5R)-4,5-dihydroxypiperidin-3-yl]oxy]methyl)-1H-1,2,3-triazol-1-yl]hexyl]-1H-1,2,3-triazol-4-yl)methoxy]piperidine-3,4-diol (at pH 5.2, temperature not specified in the publication); 0.019 mM for (3S,4R,5R)-5-[(1-nonyl-1H-1,2,3-triazol-4-yl)methoxy]piperidine-3,4-diol (at pH 7.0, temperature not specified in the publication); 0.042 mM for (3S,4R,5R)-5-(nonyloxy)piperidine-3,4-diol (at pH 7.0, temperature not specified in the publication); 0.058 mM for (3S,4R,5R)-5-[(1-nonyl-1H-1,2,3-triazol-4-yl)methoxy]piperidine-3,4-diol (at pH 5.2, temperature not specified in the publication); 0.059 mM for (3S,4R,5R)-5-[[1-(2,5,8,11-tetraoxatridecan-13-yl)-1H-1,2,3-triazol-4-yl]methoxy]piperidine-3,4-diol (at pH 7.0, temperature not specified in the publication); 0.094 mM for (3S,4R,5R,3'S,4'R,5'R)-5,5'-[3,6,9,12-tetraoxadocosane-1,22-diylbis[(1H-1,2,3-triazole-1,4-diyl)methyleneoxy]]di(piperidine-3,4-diol) (at pH 7.0, temperature not specified in the publication); 0.1 mM for (3R,4R,5R)-5-(hydroxymethyl)-1-octylpiperidine-3,4-diol (pH and temperature not specified in the publication); 0.129 mM for (3S,4R,5R)-5-[[1-(2,5,8,11-tetraoxatridecan-13-yl)-1H-1,2,3-triazol-4-yl]methoxy]piperidine-3,4-diol (at pH 5.2, temperature not specified in the publication); 0.162 mM for (3S,4R,5R,3'S,4'R,5'R)-5,5'-[3,6,9,12-tetraoxadocosane-1,22-diylbis[(1H-1,2,3-triazole-1,4-diyl)methyleneoxy]]di(piperidine-3,4-diol) (at pH 5.2, temperature not specified in the publication)
Source tissue: fibroblast
Variants: G202R (the mutation is associated with Gaucher disease); L444P (the mutation is associated with Gaucher disease); N370S (the mutation is associated with Gaucher disease)
Names used: beta-glucocerebrosidase; GBA1; Gcase

Limkul, J.; Iizuka, S.; Sato, Y.; Misaki, R.; Ohashi, T.; Ohashi, T.; Fujiyama, K. The production of human glucocerebrosidase in glyco-engineered Nicotiana benthamiana plants (2016), Plant Biotechnol. J., 14, 1682-1694 .
Organisms: Homo sapiens
Protein: GBA1 (P04062)
Substrates and products: 4-methylumbelliferyl beta-D-glucopyranoside + H2O -> 4-methylumbelliferone + beta-D-glucopyranose
Localisation: lysosome
Post-translational modification: glycoprotein (the enzyme has four N-glycosylation sites)
Subunits: x * 60000, SDS-PAGE
Cloning: expressed in Nicotiana benthamiana
Purification: Toyopearl phenyl-650C column chromatography
Names used: glucocerebrosidase

Zunke, F.; Andresen, L.; Wesseler, S.; Groth, J.; Arnold, P.; Rothaug, M.; Mazzulli, J.R.; Krainc, D.; Blanz, J.; Saftig, P.; Schwake, M. Characterization of the complex formed by beta-glucocerebrosidase and the lysosomal integral membrane protein type-2 (2016), Proc. Natl. Acad. Sci. USA, 113, 3791-3796 .
Organisms: Homo sapiens
Protein: GBA1 (P04062)
Substrates and products: 4-methylumbelliferyl beta-D-glucopyranoside + H2O -> 4-methylumbelliferone + beta-D-glucopyranose; 4-nitrophenyl beta-D-glucopyranoside + H2O -> 4-nitrophenol + beta-D-glucopyranose; 4-nitrophenyl N-acetyl-beta-D-glucosaminide + H2O -> 4-nitrophenol + N-acetyl-beta-D-glucosamine; 5-(pentafluorobenzoylamino)fluorescein di-beta-D-glucopyranoside + H2O -> 5-(pentafluorobenzoylamino)fluorescein + 2 beta-D-glucopyranose
Activators (+): a lysosomal integral membrane protein type-2 helix 5-derived peptide fused to a cellpenetrating peptide can be used to activate endogenous as well as recombinant wild-type or mutant enzyme efficiently
Localisation: lysosome
Variants: F213I (the mutation is associated with Gaucher's disease); I161S (the mutation is associated with Gaucher's disease); L156E (the mutant shows strongly reduced activity compared to the wild type enzyme); L91E (the mutant shows strongly reduced activity compared to the wild type enzyme); L94E (the mutant shows strongly reduced activity compared to the wild type enzyme); N188S (the mutation is associated with Gaucher's disease); N370S (the mutation is associated with Gaucher's disease); P159L (the mutation is associated with Gaucher's disease)
Subunits: x * 60000, SDS-PAGE
Names used: beta-glucocerebrosidase

de la Mata, M.; Cotan, D.; Oropesa-Avila, M.; Garrido-Maraver, J.; Cordero, M.D.; Villanueva Paz, M.; Delgado Pavon, A.; Alcocer-Gomez, E.; de Lavera, I.; Ybot-Gonzalez, P.; Paula Zaderenko, A.; Ortiz Mellet, C.; Garcia Fernandez, J.M.; Sanchez-Alcazar, J.A. Pharmacological chaperones and coenzyme Q10 treatment improves mutant beta-glucocerebrosidase activity and mitochondrial function in neuronopathic forms of Gaucher disease (2015), Sci. Rep., 5, 10903 .
Organisms: Homo sapiens
Protein: GBA1 (P04062)
Substrates and products: 4-methylumbelliferyl beta-D-glucopyranoside + H2O -> 4-methylumbelliferone + beta-D-glucopyranose
Localisation: lysosome
Source tissue: fibroblast
Variants: L444P (the mutation is associated with Gaucher disease and results in disrupted enzyme folding in the endoplasmic reticulum and impaired post-endoplasmic reticulum trafficking)
Names used: beta-glucocerebrosidase; GBA1; Gcase